Atf3 (MGI:MGI:109384)
Organism: Mus musculus
Type: Gene Ontology causal activity model

Annotated activities:
- Atf3 has DNA binding [PMID 11916968]
- Atf3 acts causally upstream of or within gluconeogenesis [PMID 11916968]
- Atf3 acts causally upstream of or within negative regulation of DNA-templated transcription [PMID 11916968]
- Atf3 acts causally upstream of or within skeletal muscle cell differentiation [PMID 22147266]
Other statements:
- Atf3 (located in nucleus) [PMID 19796622]